MetaCyc pathway class: Phosphatidylethanolamine Biosynthesis

ModelSEED biochemistry holds 62 reactions in this class.

Broader classes: Phospholipid Biosynthesis; Fatty Acid and Lipid Biosynthesis

Pathways whose reactions all fall in this class (6):
- cardiolipin and phosphatidylethanolamine biosynthesis (Xanthomonas) (29 reactions)
- phosphatidylethanolamine biosynthesis I (27 reactions)
- phosphatidylethanolamine biosynthesis II (5 reactions)
- phosphatidylethanolamine biosynthesis III (24 reactions)
- phosphatidylserine biosynthesis II (24 reactions)
- phospholipid remodeling (phosphatidylethanolamine, yeast) (4 reactions)